CASP5: pathway-derived functional interactions
Reactome functional interaction network. Organism: Homo sapiens.

CASP5 acts on [activation] AAG1, EIF3A, EIF4A1, EIF4E, PTBP1.
CASP5 acts on [catalysis] GSDMD.
CASP5 is inhibited by (-) [inhibition] CASP3.